Signaling without Hh ( Hedgehog signaling pathway )

Organism: Drosophila melanogaster
Source: INOH (Pathway Commons 12) MI0026226; GO: smoothened signaling pathway (GO:0007224)

References, PMID: 15803137, 15205520

Child pathways:
- Ci processing signaling ( Hedgehog signaling pathway ) (followed by: )

Steps, following the curated links (steps without a link are placed after those that make their inputs):

Step 1. Translocation
CiR [cytosol] -> CiR [nucleus]
References, PMID: 15803137, 15205520
Followed by: step 2

Step 2. Binding
CiR + Hh target gene -> CiR:Hh target gene
Location: nucleus
Where:
  Hh target gene = complex of regulatory_region of Hh target gene (IMR_0001981), coding region of Hh target gene (IMR_0003029)
  CiR:Hh target gene = complex of Hh target gene, CiR
References, PMID: 15803137, 15205520

Step 3. Inactivation
Smo_act -> Smo
Location: plasma membrane (integral to plasma membrane)
Regulated by: Ptc
References, PMID: 8906787, 15803137, 11731473, 15205520, 17303409, 12192414, 16339192, 18794343
Followed by: step 4

Step 4. Translocation
Smo [plasma membrane (integral to plasma membrane)] -> Smo [endosome]
References, PMID: 16596340, 15803137, 18794343
Followed by: step 5

Step 5. Hydrolysis
Inputs: Smo
Location: endosome
References, PMID: 16596340, 15803137, 18794343

Step 6. Binding
Su(fu) + Ci -> Su(fu):Ci
Location: cytosol
Where:
  Su(fu):Ci = complex of Ci, Su(fu)
References, PMID: 16596340, 15803137

Genes (sub-pathways included) (14): CkIalpha, Cul1, Pka-C1, Roc1a, SkpA, Su(fu), ci, cos, dco, fu, ptc, sgg, slmb, smo
Homo sapiens genes: IMR_0001981, IMR_0003029